Polycyclic aromatic hydrocarbon degradation (pathway)

ModelSEED model template for Gram-negative bacteria, version 7. Each reaction is followed by the functional roles that bring it into a model.

NADH + O2 + 2 H+ + SALC => H2O + NAD + CO2 + Catechol (rxn00589; conditional)
  requires: Salicylate hydroxylase (EC 1.14.13.1)
H+ + 3,4-Dihydroxyphthalate => CO2 + Protocatechuate (rxn01195; conditional)
H+ + 4,5-Dihydroxyphthalate => CO2 + Protocatechuate (rxn01196; conditional)
H2O + Dihydrocoumarin <=> H+ + Melilotate (rxn02621; conditional)
NADH + O2 + H+ + Terephthalate => NAD + Terephthalate-1,2-cis-dihydrodiol (rxn03490; conditional)
NAD + Terephthalate-1,2-cis-dihydrodiol => NADH + CO2 + Protocatechuate (rxn01194; conditional)
H+ + 4-Hydroxyphthalate => CO2 + 3-Hydroxybenzoate (rxn03676; conditional)
O2 + 2 2-Formyl-1-indanone => 2 CO2 + 2 Indanone (rxn03829; gapfilling)
O2 + Fluorene => 3,4-Dihydroxyfluorene (rxn03830; gapfilling)
O2 + 3,4-Dihydroxyfluorene => H+ + 2-Hydroxy-4-(1-oxo-1,3-dihydro-2H-inden-2-ylidene)-but-2-enoic acid (rxn03710; gapfilling)
O2 + Fluorene => 1,2-Dihydroxyfluorene (rxn03831; gapfilling)
O2 + 1,2-Dihydroxyfluorene => H+ + 2-Hydroxy-4-(2-oxo-1,3-dihydro-2H-inden-1-ylidene)but-2-enoic acid (rxn03712; gapfilling)
H2O + 2-Hydroxy-4-(2-oxo-1,3-dihydro-2H-inden-1-ylidene)but-2-enoic acid <=> Pyruvate + 1-Formyl-2-indanone (rxn03833; gapfilling)
H2O + 2-Hydroxy-4-(1-oxo-1,3-dihydro-2H-inden-2-ylidene)-but-2-enoic acid <=> Pyruvate + 2-Formyl-1-indanone (rxn03827; gapfilling)
3,4-Dihydroxy-3,4-dihydro-9-fluorenone <=> H2O + 4-Hydroxy-9-fluorenone (rxn03832; gapfilling)
2-Hydroxy-2H-benzo[h]chromene-2-carboxylate <=> cis-4-(1'-Hydroxynaphth-2'-yl)-2-oxobut-3-enoate (rxn03914; conditional)
H2O + cis-4-(1'-Hydroxynaphth-2'-yl)-2-oxobut-3-enoate <=> Pyruvate + 1-Hydroxy-2-naphthaldehyde (rxn03920; conditional)
H2O + NAD + 1-Hydroxy-2-naphthaldehyde <=> NADH + 2 H+ + 1-Hydroxy-2-naphthoate (rxn03921; conditional)
NADH + O2 + 2 H+ + 1-Hydroxy-2-naphthoate => H2O + NAD + CO2 + 1,2-Naphthalenediol (rxn03906; conditional)
  requires: Salicylate hydroxylase (EC 1.14.13.1)
NADH + O2 + H+ + Phenanthrene => H2O + NAD + Phenanthrene-9,10-oxide (rxn03925; conditional)
H2O + Phenanthrene-9,10-oxide <=> trans-9(S),10(S)-Dihydrodiolphenanthrene (rxn03929; conditional)
trans-9(S),10(S)-Dihydrodiolphenanthrene <=> H2O + 9-Phenanthrol (rxn07522; gapfilling)
NADH + O2 + H+ + Phenanthrene => H2O + NAD + Phenanthrene-1,2-oxide (rxn03926; conditional)
Phenanthrene-1,2-oxide <=> 1-Phenanthrol (rxn03928; gapfilling)
NADH + O2 + H+ + Phenanthrene => H2O + NAD + 1-Phenanthrol (rxn03927; conditional)
NADH + O2 + H+ + Phenanthrene => NAD + (+)-cis-3,4-Dihydrophenanthrene-3,4-diol (rxn06984; gapfilling)
NAD + (+)-cis-3,4-Dihydrophenanthrene-3,4-diol <=> NADH + H+ + Phenanthrene-3,4-diol (rxn02899; conditional)
O2 + Phenanthrene-3,4-diol => H+ + 2-Hydroxy-2H-benzo[h]chromene-2-carboxylate (rxn03922; gapfilling)
O2 + 3-Hydroxy-2-naphthoate => H+ + 3-[6-(Carboxymethylene)cyclohexa-2,4-dien-1-ylidene]-2-oxopropanate (rxn07505; gapfilling)
NAD + 1,2-Dihydrophthalic acid <=> NADH + H+ + Phthalate (rxn07517; conditional)
NADH + O2 + H+ + Phthalate => NAD + Phthalate-4,5-cis-dihydrodiol (rxn02593; conditional)
NAD + Phthalate-4,5-cis-dihydrodiol <=> NADH + H+ + 4,5-Dihydroxyphthalate (rxn03587; conditional)
NADH + O2 + H+ + Anthracene => NAD + cis-1,2-Anthracenediol (rxn07518; conditional)
NAD + cis-1,2-Anthracenediol <=> NADH + H+ + 1,2-Anthracenediol (rxn07519; conditional)
O2 + 1,2-Anthracenediol => H+ + 4-(3-Hydroxy-2-naphthyl)-2-oxobut-3-enoic acid (rxn07515; gapfilling)
O2 + 2,3-Dihydroxy-2'-carboxybiphenyl => H+ + 2-Hydroxy-6-oxo-6-(2-carboxyphenyl)-hexa-2,4-dienoate (rxn07608; gapfilling)
H2O + 2-Hydroxy-6-oxo-6-(2-carboxyphenyl)-hexa-2,4-dienoate <=> H+ + Oxopent-4-enoate + Phthalate (rxn07609; conditional)
NADH + O2 + H+ + Fluorene => H2O + NAD + 9-Fluorenol (rxn11654; conditional)
NAD + 9-Fluorenol <=> NADH + H+ + 9-Fluorenone (rxn03651; conditional)
NADP + 9-Fluorenol <=> NADPH + H+ + 9-Fluorenone (rxn03652; conditional)
NADH + O2 + H+ + Fluorene => NAD + (+)-(1R,2S)-cis-3,4-Dihydroxy-3,4-dihyd (rxn11655; conditional)
H2O + NAD + o-Formylbenzoic acid <=> NADH + 2 H+ + Phthalate (rxn03915; conditional)
O2 + 1-Hydroxy-2-naphthoate => H+ + cis-2'-Carboxybenzalpyruvate (rxn07472; conditional)
H2O + cis-2'-Carboxybenzalpyruvate <=> Pyruvate + o-Formylbenzoic acid (rxn07527; conditional)
O2 + 1,2-Anthracenediol => 2 H+ + 3-(2-Carboxyvinyl)naphthalene-2-carboxylic acid (rxn07516; gapfilling)
Phenanthrene-9,10-oxide <=> 9-Phenanthrol (rxn07521; gapfilling)